Organism: Leptospira biflexa serovar Patoc (strain Patoc 1 / Ames)

Sub-pathway: AMP from ADP
Step 1 of 1: Adenylate kinase, gene adk (LBF_1892), UniProt B0SA26, EC 2.7.4.3
  AMP + ATP = 2 ADP [RHEA:12973]
  Location: Cytoplasm
  Evidence for the pathway: by sequence model

Sub-pathway: AMP from adenine
Step 1 of 1: Adenine phosphoribosyltransferase, gene apt (LBF_4124), UniProt B0SIB4, EC 2.4.2.7
  AMP + diphosphate = 5-phospho-alpha-D-ribose 1-diphosphate + adenine [RHEA:16609]
  Location: Cytoplasm
  Evidence for the pathway: by sequence model

Pathway: AMP biosynthesis via salvage pathway (purine metabolism) in Leptospira biflexa serovar Patoc (strain Patoc 1 / Ames).
